Curated chemical-gene interactions, Comparative Toxicogenomics Database
Organism: organism not stated

The compound results in decreased activity of protein:
- HCN2, HCN4 (PMID 23261645)

Compound: zatebradine (MeSH C043636)
